EC 1.1.1.207: (-)-menthol dehydrogenase

Other names: monoterpenoid dehydrogenase
Class: Oxidoreductases (EC 1.-.-.-) > Acting on the CH-OH group of donors (EC 1.1.-.-) > With NAD(+) or NADP(+) as acceptor (EC 1.1.1.-)
Reaction catalysed:
- (-)-menthol + NADP(+) = (1R,4S)-menthone + NADPH + H(+)
Rhea reactions: (-)-menthol + NADP(+) = (1R,4S)-menthone + NADPH + H(+) (RHEA:13917)
Comments:
- Acts on a number of other cyclohexanols and cyclohexenols.
- Not identical with EC 1.1.1.208.
